Caption: Two possible schemes for protospacer integration are outlined. The pathway shown at the left is equivalent to replicative DNA transposition. The pre-spacer is nicked at the protospacer 3′-ends, at least one cleavage being adjacent to a PAM sequence (shown by the red dash). The 3′-hydroxyls are then transferred to the leader-repeat (L–R) and repeat-spacer (R–S) junctions of the target site. Replication across L and PS (protospacer) followed by recombination within the duplicated PS completes integration. An alternative mode of processing the strand transfer intermediate involves removal of the pre-spacer DNA flanking PS, and gap repair by limited DNA synthesis and ligation (). The integration pathway shown at the right follows cut-and-paste DNA transposition. The steps involve excision of PS from the pre-spacer, strand transfer to L-R and R-S junctions, gap repair, and ligation. In either pathway (replicative or cut-and-paste), directing the PAM-adjacent 3′-hydroxyl to the L-R junction will ensure the functional orientation of the inserted spacer. PAM, protospacer adjacent motif.
Paper: Disintegration promotes protospacer integration by the Cas1-Cas2 complex. Chien-Hui Ma, et al. eLife. 2021;10:e65763. PMC8390005, F7
Pathway figure: Two-ended integration of the protospacer by the spacer acquisition complex
